Data on one enzyme class from the literature (BRENDA)

Carrion, O.; Curson, A.R.; Kumaresan, D.; Fu, Y.; Lang, A.S.; Mercade, E.; Todd, J.D. A novel pathway producing dimethylsulphide in bacteria is widespread in soil environments (2015), Nat. Commun., 6, 6579.
Organisms: Mycobacterium tuberculosis, Pseudomonas deceptionensis, Pseudomonas deceptionensis M1T
Natural substrates and products: S-adenosyl-L-methionine + methanethiol -> S-adenosyl-L-homocysteine + dimethyl sulfide [Mycobacterium tuberculosis, Pseudomonas deceptionensis, Pseudomonas deceptionensis M1T]
Localisation: membrane [Mycobacterium tuberculosis, Pseudomonas deceptionensis]
Cloning: expressed in Escherichia coli BL21 cells [Mycobacterium tuberculosis, Pseudomonas deceptionensis]

Carrion, O.; Pratscher, J.; Curson, A.; Williams, B.; Rostant, W.; Colin Murrell, J.; Todd, J. Methanethiol-dependent dimethylsulfide production in soil environments (2017), ISME J., 11, 2379-2390 .
Organisms: Acinetobacter sp., Ensifer sp., Gemmobacter sp., Phyllobacterium sp., Rhizobium sp., Sinorhizobium sp.
Natural substrates and products: S-adenosyl-L-methionine + methanethiol -> S-adenosyl-L-homocysteine + dimethyl sulfide [Acinetobacter sp., Rhizobium sp., Sinorhizobium sp., Gemmobacter sp., Phyllobacterium sp., Ensifer sp.]

Carrion, O.; Curson, A.; Kumaresan, D.; Fu, Y.; Lang, A.; Mercade, E.; Todd, J. A novel pathway producing dimethylsulphide in bacteria is widespread in soil environments (2015), Nat. Commun., 6, 6579 .
Organisms: Bradyrhizobium diazoefficiens, Bradyrhizobium diazoefficiens JCM 10833, Crocosphaera subtropica ATCC 51142, Maricaulis maris, Maricaulis maris MCS10, Sulfurovum sp. NBC37-1, Mycobacterium tuberculosis, Mycobacterium tuberculosis ATCC 25618, Pseudomonas deceptionensis, Pseudomonas sp. GM41
Natural substrates and products: S-adenosyl-L-methionine + methanethiol -> S-adenosyl-L-homocysteine + dimethyl sulfide [Maricaulis maris, Crocosphaera subtropica ATCC 51142, Pseudomonas deceptionensis, Pseudomonas sp. GM41, Bradyrhizobium diazoefficiens, Mycobacterium tuberculosis, Sulfurovum sp. NBC37-1, Bradyrhizobium diazoefficiens JCM 10833, Maricaulis maris MCS10, Mycobacterium tuberculosis ATCC 25618]
Function: physiological function (the enzyme is involved in dimethylsulphoniopropionate-independent dimethylsulphide production. This pathway may significantly contribute to global dimethylsulphide emissions, especially in terrestrial environments) [Maricaulis maris, Crocosphaera subtropica ATCC 51142, Pseudomonas deceptionensis, Pseudomonas sp. GM41, Bradyrhizobium diazoefficiens, Mycobacterium tuberculosis, Sulfurovum sp. NBC37-1]
Localisation: membrane [Maricaulis maris, Crocosphaera subtropica ATCC 51142, Pseudomonas deceptionensis, Pseudomonas sp. GM41, Bradyrhizobium diazoefficiens, Mycobacterium tuberculosis, Sulfurovum sp. NBC37-1]
Cloning: expression in Escherichia coli BL21 [Pseudomonas deceptionensis, Pseudomonas sp. GM41]

Enzyme: EC 2.1.1.334: methanethiol S-methyltransferase.
Synonyms: mddA
MetaCyc pathways: dimethyl sulfide biosynthesis from methionine
Carrion 2015a, Protein: mddA (A0A0F6P9C0) [Pseudomonas deceptionensis, Pseudomonas deceptionensis M1T]
Carrion 2015a, Names used: mddA [Mycobacterium tuberculosis, Pseudomonas deceptionensis]
Carrion 2017, Names used: mddA [Acinetobacter sp., Rhizobium sp., Sinorhizobium sp., Gemmobacter sp., Phyllobacterium sp., Ensifer sp.]
Carrion 2015b, Protein: mddA1 (Q89V40) [Bradyrhizobium diazoefficiens, Bradyrhizobium diazoefficiens JCM 10833]; mddA (O05883) [Mycobacterium tuberculosis, Mycobacterium tuberculosis ATCC 25618]; mddA (A0A0F6P9C0) [Pseudomonas deceptionensis]; mddA (W6VBF4) [Pseudomonas sp. GM41]
Carrion 2015b, Names used: mddA [Maricaulis maris, Crocosphaera subtropica ATCC 51142, Pseudomonas deceptionensis, Pseudomonas sp. GM41, Bradyrhizobium diazoefficiens, Mycobacterium tuberculosis, Sulfurovum sp. NBC37-1]